# CG32699, CG32699 gene product from transcript CG32699-RB (Drosophila melanogaster)

Lipid-related gene in the LIPID MAPS Proteome Database (LMP008787). Gene ID 31899. UniProt Q0KHU5.

Synonyms: CG15318; CG18535; CG2996; CT7882; Dmel\CG32699; tok-like
Map Location: 8E10-8E10
Catalytic Activity: Acyl-CoA + 1-acyl-sn-glycero-3-phosphocholine = CoA + 1,2-diacyl-sn-glycero-3-phosphocholine.
Function: Acetyltransferase which mediates the conversion of 1- acyl-sn-glycero-3-phosphocholine (LPC) into phosphatidylcholine (PC). Has a calcium-independent activity. Displays a clear preference for saturated fatty acyl-CoAs, and 1-myristoyl or 1- palmitoyl LPC as acyl donors and acceptors, respectively (By similarity).
Pathway: Lipid metabolism; phospholipid metabolism.
Similarity: Belongs to the 1-acyl-sn-glycerol-3-phosphate acyltransferase family.
Similarity: Contains 3 EF-hand domains. {ECO:0000255 PROSITE- ProRule:PRU00448}.
Subcellular Location: Endoplasmic reticulum membrane; Single-pass type II membrane protein. Golgi apparatus membrane ; Single-pass type II membrane protein .
GO function: 1-acylglycerophosphocholine O-acyltransferase activity (ISS); calcium ion binding (IEA)
GO process: phospholipid biosynthetic process (ISS)
GO component: endoplasmic reticulum (ISS); Golgi apparatus (ISS); integral component of membrane (IEA)
Domains: EF-hand domain; EF-hand domain pair; Phospholipid/glycerol acyltransferase